catharanthine synthase
Rhea reaction RHEA:81311

Enzyme classification: EC 5.5.1.37, catharanthine synthase
Equation: dehydrosecodine = catharanthine
Left side:
- dehydrosecodine [dehydrosecodine(1+)]: CHEBI:146237; formula C21H25N2O2, charge 1; SMILES C=C(C(=O)OC)c1[nH]c2ccccc2c1CC[NH+]1C=C(CC)C=CC1
Right side:
- catharanthine [catharanthine(1+)]: CHEBI:142675; formula C21H25N2O2, charge 1; SMILES CCC1=C[C@@H]2C[NH+]3CCc4c([nH]c5ccccc45)[C@@](C(=O)OC)(C2)[C@@H]13
Reaction SMILES (left to right): C=C(C(=O)OC)C1=C(CC[NH+]2C=C(CC)C=CC2)C2=C(C=CC=C2)N1>>[H][C@]12C=C(CC)[C@@]3([H])[NH+](CCC4=C(NC5=C4C=CC=C5)[C@@]3(C(=O)OC)C1)C2
Status: approved, chemically balanced.
Cross-references: MetaCyc RXN-19975; KEGG R13376

Enzymes curated in Swiss-Prot (1 proteins, 1 organisms):
- Catharanthus roseus (Madagascar periwinkle) (Vinca rosea): CS, Catharanthine synthase (A0A2P1GIW2; physiological direction left-to-right; experimental; PMID:29511102, PMID:29724909, PMID:32066966)

Literature: PMID:29724909, PMID:32066966, PMID:38319969
